ATP + D-Glycerate 3-phosphate = ADP + 1,3-Bisphospho-D-glyceric acid ( Glycolysis and Gluconeogenesis )

Organism: Homo sapiens
Source: INOH (Pathway Commons 12) MI0025735

Steps:

Step 1: Phosphorylation reaction
1,3-Bisphospho-D-glyceric acid + ADP <=> ATP + D-Glycerate 3-phosphate
Location: cell
Enzyme or catalyst: PGK2 | PGK1
Where:
  1,3-Bisphospho-D-glyceric acid = 3-phospho-D-glyceroyl dihydrogen phosphate
  D-Glycerate 3-phosphate = 3-phospho-D-glyceric acid
Follows, from another pathway: NADH + 1,3-Bisphospho-D-glyceric acid = NAD+ + D-Glyceraldehyde 3-phosphate + Orthophosphate ( Glycolysis and Gluconeogenesis ); D-Glycerate 2-phosphate = D-Glycerate 3-phosphate ( Glycolysis and Gluconeogenesis )

Genes (2): PGK1, PGK2